Relations of Homo sapiens VPS25 in Comparative Toxicogenomics Database, through Pathway Commons
Gene-to-gene relations here were derived automatically, often by joining two papers through a shared chemical. They need not mean that one gene acts on the other.

VPS25 has its expression controlled by INS [PMID 28628672].
VPS25 is affected by (-)-epigallocatechin 3-gallate [PMID 22079256]; 2,2',4,4'-Tetrabromodiphenyl ether [PMID 31675489]; 2,4-dibromophenyl 2,4,6-tribromophenyl ether [PMID 31675489]; 3-isobutyl-1-methyl-7H-xanthine [PMID 28628672]; Lactic Acid [PMID 30851411]; Vincristine [PMID 23649840]; atrazine [PMID 22378314]; bisphenol F [PMID 28628672]; butan-1-ol [PMID 29432896]; copper(II) sulfate [PMID 19549813]; cyclosporin A [PMID 25562108]; dexamethasone [PMID 28628672]; endosulfan [PMID 30090376]; indometacin [PMID 28628672]; ivermectin [PMID 32959892]; potassium chromate [PMID 22079256]; sodium arsenite [PMID 34032870]; urethane [PMID 28818685].